A-317920
Type: synthetic organic

Targets:
1. H1 receptor [HRH1] (antagonist; pKi 5.4; human; PMID 12606603, 15294456)
2. H3 receptor [Hrh3] (antagonist; pKi 9.2; rat; PMID 12606603, 15294456)
3. H3 receptor [HRH3] (antagonist; pKi 7.0; human; PMID 12606603, 15294456)